Organism: Yersinia aldovae

Sub-pathway: CO(2) and NH(3) from urea (urease route)
Step 1 of 1: Urease subunit gamma, gene ureA, UniProt Q6UR86, EC 3.5.1.5
  urea + 2 H2O + H(+) = hydrogencarbonate + 2 NH4(+) [RHEA:20557]
  Location: Cytoplasm
  Evidence for the pathway: by sequence model

Pathway: urea degradation (nitrogen metabolism) in Yersinia aldovae.
